Caption: Combinatorial recombineering to optimize the biosynthesis pathway of interest. To construct a balanced synthetic pathway to the end product, different libraries of pathway functional genes and regulatory elements—including promoters, intergenic spacers, and ribosome-binding sites were designed and synthesized. Applying these recombineering tools, all of the above segments can be combinatorially optimized.
Paper: Directed evolution combined with synthetic biology strategies expedite semi-rational engineering of genes and genomes. Zhen Kang, et al. Bioengineered. 2015 May-Jun;6(3):136-140. PMC4601291, F2
Pathway figure: Combinatorial recombineering to optimize the biosynthesis pathway of interest
